COL4A2
Organism: Homo sapiens
Identifier: P08572
Protein name: Collagen alpha-2(IV) chain

Regulation collected from pathway and interaction resources:
VWF (von Willebrand factor) acts on COL4A2 [Cellinker; PMID 19286885]
AR (Androgen receptor) regulates transcription of COL4A2 [HTRIdb; PMID 20610535]
EGR1 (Early growth response protein 1) induces transcription of COL4A2 [PAZAR, SIGNOR, DoRothEA confidence D; PMID 21931594]
FOXO1 (Forkhead box protein O1) represses transcription of COL4A2 [TFactS; PMID 20338229]
FOXP3 (Forkhead box protein P3) regulates transcription of COL4A2 [HTRIdb; PMID 20554955]
SOX9 (Transcription factor SOX-9) induces transcription of COL4A2 [ExTRI, GEREDB, NTNU.Curated; PMID 17525254]
VHL (von Hippel-Lindau disease tumor suppressor) induces transcription of COL4A2 [TRRUST; PMID 17700531]
hsa-miR-29a-3p targets the mRNA of COL4A2 [miRTarBase; PMID 20067797, 22745231, 25241894]
hsa-miR-29c targets the mRNA of COL4A2 [miR2Disease, miRTarBase, miRecords; PMID 18390668, 22745231]
hsa-miR-1260a targets the mRNA of COL4A2 [miRTarBase; PMID 34256779]
hsa-miR-210-3p targets the mRNA of COL4A2 [miRTarBase; PMID 23028679]
hsa-miR-29b targets the mRNA of COL4A2 [miR2Disease, miRTarBase; PMID 22745231]
hsa-miR-767-5p targets the mRNA of COL4A2 [miRTarBase; PMID 22745231]
Binding partners, no direction known: ATF7IP [HPRD, SPIKE; PMID 15231748]; COL4A1 [HINT, HPRD, Lit-BM-17; PMID 12011424, 30443360]; COL4A2 [HINT, HPRD; PMID 12011424, 30443360]; FBLN2 [HPRD, SPIKE; PMID 7500359, 16713569]; MATN2 [HPRD, SPIKE; PMID 12180907, 16713569]; MMP9 [HINT, HPRD; PMID 33961781, 9878537]; SKIL [HPRD, SPIKE; PMID 15231748]; TENT5A [HPRD, SPIKE; PMID 15231748, 16713569]

Intercellular roles and location: cell surface ligand, ecm, extracellular, intracellular, secreted